EC 1.14.16.7: phenylalanine 3-monooxygenase (BRENDA)

Zhang, W.; Ames, B.D.; Walsh, C.T. Identification of phenylalanine 3-hydroxylase for meta-tyrosine biosynthesis (2011), Biochemistry, 50, 5401-5403.
Organisms: Streptomyces coeruleorubidus
Protein: pacX (F5BFC8)
Natural substrates and products: L-phenylalanine + tetrahydrobiopterin + O2 -> 3-hydroxy-L-phenylalanine + 4a-hydroxytetrahydrobiopterin (the enzyme forms 3-hydroxy-L-phenylalanine (i.e. m-L-tyrosine) which is one of the building blocks in the biosynthesis of pacidamycins; product: 3-hydroxy-L-phenylalanine i.e. m-L-Tyr)
Substrates and products: L-phenylalanine + 6-methyltetrahydropterin + O2 -> 3-hydroxy-L-phenylalanine + 4a-hydroxy-6-methyltetrahydropterin; no activity with D-Phe, L-Tyr, and L-Trp
Metals and ions: Fe2+ (addition of ferrous ammonium sulfate increases the product yield more than 3-fold)
Activators (+): dithiothreitol (increases the product yield more than 72%)
KM: 0.026 mM for 6-methyltetrahydropterin (pH 6.2, 22°C); 1.1 mM for L-phenylalanine (pH 6.2, 22°C)
kcat: 0.021 s-1 for 6-methyltetrahydropterin (pH 6.2, 22°C); 0.022 s-1 for L-phenylalanine (pH 6.2, 22°C)
Function: physiological function (the enzyme forms 3-hydroxy-L-phenylalanine (i.e. m-L-tyrosine) which is one of the building blocks in the biosynthesis of pacidamycins)
Variants: C187F (hydroxylation rate is reduced to less than 4% compared to the rate of wild-type enzyme); C187F/T202G (hydroxylation rate is comparable to that of wild-type enzyme. Less than 8% of m-Tyr compared to p-Tyr is formed); T202G (hydroxylation rate is comparable to that of wild-type enzyme. The ratio of product p-Tyr to m-Tyr is changed to 2:1 for the T202G mutant, which represents a 60-fold increase in the preference for p-Tyr over m-Tyr formation)
pH optimum: 6
Temperature optimum: 22 °C (assay at)
Cloning: cloned as an N-terminal six-His-tagged protein, expressed in Escherichia coli, wild-type and mutant enzymes C187F, T202G and C187F/T202G
Names used: PacX